Pathway: phytoene biosynthesis
Organism: Limnospira platensis (Arthrospira platensis)

Class: Carotenoid biosynthesis

Sub-pathway: all-trans-phytoene from geranylgeranyl diphosphate
Step 1 of 1: Phytoene synthase, gene crtB, UniProt O07333, EC 2.5.1.32
  2 (2E,6E,10E)-geranylgeranyl diphosphate => 15-cis-phytoene + 2 diphosphate [RHEA:34475]
  2 (2E,6E,10E)-geranylgeranyl diphosphate => (1R,2R,3R)-prephytoene diphosphate + diphosphate [RHEA:22296]
  (1R,2R,3R)-prephytoene diphosphate => 15-cis-phytoene + diphosphate [RHEA:34479]
  Function: Catalyzes the reaction from prephytoene diphosphate to phytoene.
